EPAS1
Type: protein
Organism: Homo sapiens
Identifier: Q99814
Protein name: Endothelial PAS domain-containing protein 1

Targets:
EPAS1 down-regulates the activity of AP1 (complex) by binding. PMID 24383088
EPAS1 increases the expression of CACNA1A by transcriptional regulation (indirect). PMID 15833863
EPAS1 increases the expression of HBA1 by transcriptional regulation (indirect). PMID 20534544
EPAS1 increases the expression of HBB by transcriptional regulation (indirect). PMID 20534544
EPAS1 increases the expression of KDM2A by transcriptional regulation. PMID 32938217
EPAS1 increases the expression of KDM2B by transcriptional regulation. PMID 32938217
EPAS1 increases the expression of KDM3A by transcriptional regulation. PMID 32938217
EPAS1 increases the expression of KDM4B by transcriptional regulation. PMID 32938217
EPAS1 increases the expression of KDM4C by transcriptional regulation. PMID 32938217
EPAS1 increases the expression of KDM5A by transcriptional regulation. PMID 32938217
EPAS1 increases the expression of KDM5B by transcriptional regulation. PMID 32938217
EPAS1 increases the expression of KDM5C by transcriptional regulation. PMID 32938217
EPAS1 increases the expression of KDM6B by transcriptional regulation. PMID 32938217
EPAS1 increases the expression of KDM7A by transcriptional regulation. PMID 32938217
EPAS1 increases the expression of PTPRZ1 by transcriptional regulation (indirect). PMID 15833863
EPAS1 represses the expression of KDM1A by transcriptional regulation. PMID 32938217